Caption: Signaling pathway of IL-6. IL-6 secreted by cancer-associated adipocytes binds to the IL-6 receptor [] on breast cancer cell and induces a cascade of JAK phosphorylation [] that results in phosphorylation and activation of Stat3 []. Activated stat3 dimerizes with other phosphorylated stat3 [], translocates into the nucleus, binds to target DNA sequences, and activates the transcription of genes under its control [], which are usually involved with invasion, proliferation, metastasis, stemness, angiogenesis, immune suppression, and drug resistance. SHP1/SHP2, PIAS, and SOCs are negative feedback regulated of the JAK/STAT pathway [, , ]. The tumor cells also secrete IL-6 and other inflammatory molecules [] that stimulate WAT browning [] with increase in UCP1 expression, mitochondria, and thermogenesis. CNTO-328 and tocilizumab are monoclonal antibodies that target and inhibit IL-6 activation of the JAK/Stat3 signaling [].
Paper: Multifaceted Roles of Interleukin-6 in Adipocyte–Breast Cancer Cell Interaction. Jones Gyamfi, et al. Transl Oncol. 2018 Apr;11(2):275-285. PMC5884177, F1
Pathway figure: Signaling pathway of IL-6
